Organism: Mycolicibacterium vanbaalenii (strain DSM 7251 / JCM 13017 / BCRC 16820 / KCTC 9966 / NRRL B-24157 / PYR-1) (Mycobacterium vanbaalenii)

Sub-pathway: L-ectoine from L-aspartate 4-semialdehyde
Step 3 of 3: L-ectoine synthase, gene ectC (Mvan_5272), UniProt A1TFU3, EC 4.2.1.108
  (2S)-4-acetamido-2-aminobutanoate = L-ectoine + H2O [RHEA:17281]
  Evidence for the pathway: by sequence model

Pathway: ectoine biosynthesis (amine and polyamine biosynthesis) in Mycolicibacterium vanbaalenii (strain DSM 7251 / JCM 13017 / BCRC 16820 / KCTC 9966 / NRRL B-24157 / PYR-1) (Mycobacterium vanbaalenii).
